Text mining of the figure suggests these Homo sapiens genes: MOG, TRAF6, TLR4, UBD, ABCF1, MYD88, TNF, SMO

Caption: A suggestive model for receptor-mediated pathway involved in CD biology.
Paper: Association study identified biologically relevant receptor genes with synergistic functions in celiac disease. Pratibha Banerjee, et al. Sci Rep. 2019;9:13811. PMC6761106, F2
Pathway figure: Suggestive model for receptor-mediated pathway involved in CD biology
